Dibenzofurans
Mus musculus, Comparative Toxicogenomics Database, MeSH D000072318

Dibenzofurans results in increased expression of mRNA:
- Abcc3, Acot3, Acp2, Acsm5, Adamdec1, Coq8a, Adgre4, Adh4, Akr1c14, Aldh1a1, Aldh1a7, Aox1, Aox3, Apol11a, Apol11b, Apol7a, Apol7c, Apol7e, Aprt, Aqp7, Aqp8, Arg1, Arxes2, Atoh8, Baat, Ca5a, Casp6, Cbr1, Cd276, Cdcp1, Cdhr5, Ces1f, Ces1g, Chil3, Cldn2, Comt, Cyb5a, Cyfip2, Cyp1a1, Cyp1a2, Cyp1b1, Cyp27a1, Cyp2b13, Cyp2c50, Cyp2c54, Cyp4f14, Dhrs1, Dpp4, Elovl5, Entpd5, Ephx1, Etnk2, Fabp12, Fas, Fgf23, Fitm1, Fmo2, Fmo3, Fmo4, Gabarapl1, Gchfr, Glp1r, Glyat, Gpnmb, Gsta3, Gstm1, Gstm2, Gstm3, Gstm4, Gstp1, Gstp2, Hacl1, Hamp, Hamp2, Htatip2, Ido2, Igfals, Ighv1-82, Ighv8-5, Il1r1, Insl6, Jam2, Keg1, Klrb1b, Klrb1f, Klri1, Kmo, Lhpp, Lmo7, Lrp4, Lrtm1, Ly6a, Ly6g, Mir669b, Mkrn2os, Mmp8, Mug1, Mug2, Nags, Naprt, Ncr1, Neurl3, Nfe2l2, Nipsnap1, Notum, Nptx1, Nqo1, Nr0b2, Nr1i3, Nudt12, Oat, Or6c75, Orm1, Osbpl3, Pbld1, Pbld2, Pde2a, Pdzrn3, Perp, Pigr, Plscr2, Pnkd, Pnliprp1, Prelp, Rdh16, Scnn1a, Sec14l4, Selenbp1, Selenbp2, Slc22a1, Slc67a1, Slc22a2, Slc22a27, Slc22a29, Slc22a7, Slc35d1, Slc39a5, Slc46a1, Slc46a3, Slfn4, Smcp, Sult5a1, Tinag, Tmem86b, Tmem97, Tnc, Tnfaip8l1, Tnfaip8l3, Tuba8, Ugt2b35 (PMID 34254344)
- Ugt3a1, Ugt3a2, Umps, Urad, Vnn1, Xylb, Ptgr3 (PMID 34254344)

Dibenzofurans results in decreased expression of mRNA:
- Abcc9, Akr1b7, Aplp1, Cacna1b, Cyp2a4, Dbp, Dpt, Epo, Fat1, Ffar4, Gprc5b, Gria3, Hnf4g, Ighv1-62-2, Ighv1-71, Itm2a, Kcnk16, Lgals2, Mmd2, Ocstamp, Pcolce2, Peg10, Phgdh, Qpct, Rbbp7, Rgs5, Rtl4, Serpina7, Slc51b, Slitrk6, Snord118, Tff3, Vmn1r66, Zim1 (PMID 34254344)
